RBM15B (RNA binding motif protein 15B)
Signalling relations curated in SPIKE. Organism: Homo sapiens.

- Interacts with: PSMD14 (Y2H) [PMID 16169070, 17145710]